AsaD, Cytochrome P450 (MITE MITE0000297; uniprot B8N0E9)

Organism: Aspergillus flavus (strain ATCC 200026 / FGSC A1120 / IAM 13836 / NRRL 3357 / JCM 12722 / SRRC 167)
Cofactors: Heme, Fe
Pathway proceeds from deoxyaspergillic acid, formed by AsaC, to aspergillic acid via hydroxylation by AsaD, and further to hydroxyaspergillic acid through AsaB (see also MIBiG entry BGC0001516).

Reaction 1: hydroxylation. Conversion of deoxyaspergillic acid into aspergillic acid via N-hydroxylation
  CCC(C)c1cnc(CC(C)C)c(=O)[nH]1 => CCC(C)c1cnc(CC(C)C)c(=O)n1O (Conversion of deoxyaspergillic acid into aspergillic acid via N-hydroxylation) [intermediate]
  reaction SMARTS: [#6:1]-[#6:2](-[#6:4]-[#6:5]1:[#6:14](=[#8:15]):[#7:13]:[#6:8](-[#6:9](-[#6:11]-[#6:12])-[#6:10]):[#6:7]:[#7:6]:1)-[#6:3]>>[#6:1]-[#6:2](-[#6:4]-[#6:5]1:[#6:14](=[#8:15]):[#7:13](-[#8]):[#6:8](-[#6:9](-[#6:11]-[#6:12])-[#6:10]):[#6:7]:[#7:6]:1)-[#6:3]
  evidence: Knock-out studies; doi:10.1016/j.fgb.2018.04.009

References: doi:10.1016/j.fgb.2018.04.009, doi:10.1038/s41598-025-22432-1, doi:10.3389/ffunb.2022.1029195